Organism: Bordetella pertussis (strain Tohama I / ATCC BAA-589 / NCTC 13251)

Sub-pathway: L-homoserine from L-aspartate
Step 2 of 3: Aspartate-semialdehyde dehydrogenase, gene asd (BP1484), UniProt P41399, EC 1.2.1.11
  L-aspartate 4-semialdehyde + phosphate + NADP(+) = 4-phospho-L-aspartate + NADPH + H(+) [RHEA:24284]
  Evidence for the pathway: by sequence model

Sub-pathway: L-methionine from L-homocysteine (MetE route)
Step 1 of 1: 5-methyltetrahydropteroyltriglutamate--homocysteine methyltransferase, gene metE (BP2543), UniProt Q7VVU3, EC 2.1.1.14
  5-methyltetrahydropteroyltri-L-glutamate + L-homocysteine = tetrahydropteroyltri-L-glutamate + L-methionine [RHEA:21196]
  Cofactors: Zn(2+)
  Evidence for the pathway: by sequence model

Sub-pathway: O-succinyl-L-homoserine from L-homoserine
Step 1 of 1: Homoserine O-succinyltransferase, gene metXS (BP0047), UniProt Q7W0P6, EC 2.3.1.46
  L-homoserine + succinyl-CoA = O-succinyl-L-homoserine + CoA [RHEA:22008]
  Location: Cytoplasm
  Evidence for the pathway: by sequence model

Pathway: L-methionine biosynthesis via de novo pathway (amino-acid biosynthesis) in Bordetella pertussis (strain Tohama I / ATCC BAA-589 / NCTC 13251).
